# Signaling by Agouti-related protein
Organism: Homo sapiens
Source: CellPhoneDB v5

Ligand -> receptor pairs (+ joins subunits):
1. AGRP -> MC4R (ligand-receptor; inhibitory)
2. AGRP -> MC5R (ligand-receptor; inhibitory)
3. AGRP -> MC3R (ligand-receptor; inhibitory)
4. AGRP -> MC2R (ligand-receptor; inhibitory)
5. ASIP -> MC1R (ligand-receptor)

Ligand-side genes: AGRP (Agouti-related protein); ASIP (Agouti-signaling protein)
Receptor genes: MC1R (Melanocyte-stimulating hormone receptor); MC2R (Adrenocorticotropic hormone receptor); MC3R (Melanocortin receptor 3); MC4R (Melanocortin receptor 4); MC5R (Melanocortin receptor 5)